BBSome
Homo sapiens, CORUM

Rod and cone photoreceptor cells are modified ciliated cells responsible for the night and day vision. The main protein of rod cells is rhodopsin. The transport of this protein from the inside to the outside of rod cells is allowed by BBSome complex. Mutations in BBSome genes lead to mislocalization and accumulation of rhodopsin in rod cells. In this way the cellular homeostasis is disturbed and the degeneration of the photoreceptors is produced (PMID: 34573333).

Functions: cilium; visual perception; intraciliary transport; cilium organization; ciliary membrane; cilium assembly; photoreceptor cell cilium
Disease: All the BBS proteins were identified by mutations of their respective genes in patients with Bardet–Biedl syndrome (BBS), a genetically heterogeneous disease (ciliopathy) characterized by a wide spectrum of clinical features, including rod–cone dystrophy, morbid obesity, polydactyly, genital anomalies, learning difficulties, and renal anomalies.
Cell line: HEK-293T cells
Purification: coimmunoprecipitation; fluorescence microscopy
Reference: PMID 25964651

Subunits (8):
- BBS1 (Bardet-Biedl syndrome 1): BBSome complex member BBS1
- BBS4 (Bardet-Biedl syndrome 4): BBSome complex member BBS4
- BBS5 (Bardet-Biedl syndrome 5): BBSome complex member BBS5
- BBS9 (Bardet-Biedl syndrome 9): Protein PTHB1
- BBIP1 (BBSome interacting protein 1): BBSome-interacting protein 1
- BBS7 (Bardet-Biedl syndrome 7): BBSome complex member BBS7
- BBS2 (Bardet-Biedl syndrome 2): BBSome complex member BBS2
- TTC8 (tetratricopeptide repeat domain 8): Tetratricopeptide repeat protein 8
